Relations of Homo sapiens MGAT2 in Recon X, through Pathway Commons
The pairs below are inferred automatically from reactions and complexes. Any citations are for those, not for the pair itself.

MGAT2 catalyses a step that follows the step catalysed by MAN2A1 [PMID 7635144, 8524845, 8808595, 11228641, 12417412, 12621063 and 4 more]; SLC35D2 [PMID 7635144, 8808595, 10393322, 11228641, 12417412, 12621063 and 4 more].
MGAT2 catalyses a step that precedes the step catalysed by ENTPD4 [PMID 9556635, 10393803, 10858452, 12621063]; MGAT3 [PMID 12621063]; MGAT4A [PMID 10024668, 10372966, 12621063].
MGAT2 controls consumption of UDP-N-acetyl-alpha-D-glucosamine(2-) [PMID 7635144, 8808595, 11228641, 12417412, 12621063, 20684000 and 1 more].
MGAT2 controls production of UDP(3-) [PMID 7635144, 8808595, 12417412, 12621063].